DTTP biosynthesis in Buchnera aphidicola subsp. Baizongia pistaciae (strain Bp)

Class: Pyrimidine metabolism

Member: Thymidylate synthase, gene thyA (bbp_386), UniProt P59427, EC 2.1.1.45
  dUMP + (6R)-5,10-methylene-5,6,7,8-tetrahydrofolate = 7,8-dihydrofolate + dTMP [RHEA:12104]
  Location: Cytoplasm
  Function: Catalyzes the reductive methylation of 2'-deoxyuridine-5'-monophosphate (dUMP) to 2'-deoxythymidine-5'-monophosphate (dTMP) while utilizing 5,10-methylenetetrahydrofolate (mTHF) as the methyl donor and reductant in the reaction, yielding dihydrofolate (DHF) as a by-product. This enzymatic reaction provides an intracellular de novo source of dTMP, an essential precursor for DNA biosynthesis.
  Evidence for the pathway: by sequence model
